SynGO synapse annotation of Lin7b
Organism: Rattus norvegicus
Type: Gene Ontology causal activity model
Rationale: Figure 6b,c. Confocal imaging of cultured rat hippocampal SDC2-overexpressing neurons at DIV2 shows localization of CASK, LIN7B and surface-NR1 (GRIN1) at the tip of dendritic spines. Figure 7. Mutating the C2 motif of SDC2 leads to disruption of the SDC2-CASK-LIN7B-NMDAR complex, and consequently the localization of CASK, LIN7B and NR2B at the postsynaptic density was significantly reduced. Figure 8. Disruption of the SDC2-CASK and CASK-LIN7B interactions reduces NMDA-induced calcium influx and impairs SDC2-induced spine formation.. Experimental description: "Hippocampal neurons from embryonic day 18-19 rat embryos were cultured as previously described (Lin et al., 2007; Chao et al., 2008)." "The following antibodies and reagents were used: mouse monoclonal CASK (Millipore); ethylene glycol tetraacetic acid (EGTA) and 2-amino-5-phosphonopentanoic acid (AP5; Sigma); rabbit polyclonal LIN7 (Synaptic Systems); mouse monoclonal NMDAR1 (NR1, BD Pharmingen); rabbit polyclonal GAPDH (Santa Cruz Biotechnology); chicken polyclonal GFP (Abcam); mouse monoclonal Myc (Cell Signaling Technology); rat monoclonal HA (Roche); rabbit polyclonal GFP and Alexa Fluor 488-, 555- and 647-conjugated secondary antibodies (Invitrogen); NMDA (Tocris Bioscience)"
Gene products: Lin7b

Annotated activities:
1. activity of Lin7b [cell-based assay, confocal microscopy, immunodetection assay: PMID 24753440]
   occurs in: postsynaptic density, intracellular component (part of hippocampal formation) [PMID 24753440]